1-nitronaphthalene
Danio rerio, Comparative Toxicogenomics Database, MeSH C016614

Effects on cell and tissue processes:
- [1-nitronaphthalene affects larval behavior] which affects chemosensory behavior (PMID 29094189)
- 1-nitronaphthalene affects larval behavior (PMID 29094189)
- [1-nitronaphthalene affects larval behavior] which affects optomotor response (PMID 29094189)
